CNTN3
Organism: Homo sapiens
Protein name: Contactin-3

Ligands in cell-cell communication lists:
APLP1 (Amyloid beta precursor like protein 1): listed by Cellinker (via LIANA), ConnectomeDB2025; PMID 34958801
APP (Amyloid-beta precursor protein): listed by Cellinker (via LIANA), ConnectomeDB2025; inferred from the human pair; PMID 31318883, 34958801
PTPRG (Receptor-type tyrosine-protein phosphatase gamma): listed by ConnectomeDB2025; most lists have ligand and receptor the other way round; inferred from the human pair; PMID 20133774